A biochemical reaction

Equation:
Fumagillol + NADP+ <=> 5-Dehydrofumagillol + NADPH + H+

Compounds:
- NADPH (C00005, C21H30N7O17P3)
- NADP+ (C00006, C21H29N7O17P3)
- H+ (C00080, H)
- Fumagillol (C22618, C16H26O4)
- 5-Dehydrofumagillol (C22619, C16H24O4)

Pathways:
- Biosynthesis of various antibiotics (map00998)
- Metabolic pathways (map01100)
- Biosynthesis of secondary metabolites (map01110)

Modules:
- Fumagillin biosynthesis, farnesyl-PP => fumagillin (M00969)

This reaction is fumagillol:NADP+ 5-oxidoreductase.
KEGG reaction R13106

Enzymes:
- 5-dehydrofumagillol 5-reductase (EC 1.1.1.437)

Orthologs:
- 5-dehydrofumagillol 5-reductase (AF490, K22572)

Cross-references:
- RHEA: 74710
